Pathway figure: Diagram illustrates the proposed molecular signaling of JWA that reverses cisplatin resistance via the CK2—XRCC1 pathway in human gastric cancer
Paper: JWA reverses cisplatin resistance via the CK2—XRCC1 pathway in human gastric cancer cells. W Xu, et al. Cell Death Dis. 2014 Dec;5(12):e1551. PMC4649833, F9
Candidate Homo sapiens genes, from OCR of the figure and alias matching: CSNK2A2, XRCC1, ARL6IP5, CSNK2B, TXNL1, CSNK2A1

Caption: Diagram illustrates the proposed molecular signaling of JWA that reverses cisplatin resistance via the CK2—XRCC1 pathway in human gastric cancer. (a) XRCC1 expression was upregulated by cisplatin. (b) Overexpressed XRCC1 was phosphorylated by CK2. (c) JWA inhibited the expression of CK2. (d) Ubiquitination of XRCC1 was enhanced by the inhibition of CK2
